Organism: Homo sapiens
Source: TRRUST v2
Content: regulatory links found by sentence-based text mining and checked by hand

Repressed targets (1):
- GMPS (guanosine monophosphate synthase): PMID 21453247

Transcription factor: APBB1 (amyloid beta precursor protein binding family B member 1)
